Reaction: NADH + acetyl-CoA + FADH2 + hexadecanoyl-CoA + 3 H(+) = octadecanoyl-CoA + FAD + CoA + NAD(+) + H2O
Mass and charge balanced.
Compounds:
- NADH (MNXM10; chebi:57945), C21H27N7O14P2, charge -2, SMILES NC(=O)C1=CN([C@@H]2O[C@H](COP(=O)([O-])OP(=O)([O-])OC[C@H]3O[C@@H](N4C=NC5=C4N=CN=C5N)[C@H](O)[C@@H]3O)[C@@H](O)[C@H]2O)C=CC1
- acetyl-CoA (MNXM1104266; chebi:57288), C23H34N7O17P3S, charge -4, SMILES CC(=O)SCCNC(=O)CCNC(=O)[C@H](O)C(C)(C)COP(=O)([O-])OP(=O)([O-])OC[C@H]1O[C@@H](N2C=NC3=C2N=CN=C3N)[C@H](O)[C@@H]1OP(=O)([O-])[O-]
- FADH2 (MNXM1105762; chebi:58307), C27H33N9O15P2, charge -2, SMILES CC1=CC2=C(C=C1C)N(C[C@H](O)[C@H](O)[C@H](O)COP(=O)([O-])OP(=O)([O-])OC[C@H]1O[C@@H](N3C=NC4=C3N=CN=C4N)[C@H](O)[C@@H]1O)C1=C(N2)C(=O)NC(=O)N1
- hexadecanoyl-CoA (MNXM1106160; chebi:57379), C37H62N7O17P3S, charge -4, SMILES CCCCCCCCCCCCCCCC(=O)SCCNC(=O)CCNC(=O)[C@H](O)C(C)(C)COP(=O)([O-])OP(=O)([O-])OC[C@H]1O[C@@H](N2C=NC3=C2N=CN=C3N)[C@H](O)[C@@H]1OP(=O)([O-])[O-]
- H(+) (MNXM1; mnx:PROTON), H, charge 1, SMILES [H+]
- octadecanoyl-CoA (MNXM1104352; chebi:57394), C39H66N7O17P3S, charge -4, SMILES CCCCCCCCCCCCCCCCCC(=O)SCCNC(=O)CCNC(=O)[C@H](O)C(C)(C)COP(=O)([O-])OP(=O)([O-])OC[C@H]1O[C@@H](N2C=NC3=C2N=CN=C3N)[C@H](O)[C@@H]1OP(=O)([O-])[O-]
- FAD (MNXM1364149; chebi:57692), C27H33N9O15P2, charge 0, SMILES CC1=CC2=C(C=C1C)N(C[C@H](O)[C@H](O)[C@H](O)COP(=O)(O)OP(=O)(O)OC[C@H]1O[C@@H](N3C=NC4=C3N=CN=C4N)[C@H](O)[C@@H]1O)C1=NC(=O)NC(=O)C1=N2
- CoA (MNXM727276; chebi:57287), C21H32N7O16P3S, charge -4, SMILES CC(C)(COP(=O)([O-])OP(=O)([O-])OC[C@H]1O[C@@H](N2C=NC3=C2N=CN=C3N)[C@H](O)[C@@H]1OP(=O)([O-])[O-])[C@@H](O)C(=O)NCCC(=O)NCCS
- NAD(+) (MNXM8; chebi:57540), C21H26N7O14P2, charge -1, SMILES NC(=O)C1=CC=C[N+]([C@@H]2O[C@H](COP(=O)([O-])OP(=O)([O-])OC[C@H]3O[C@@H](N4C=NC5=C4N=CN=C5N)[C@H](O)[C@@H]3O)[C@@H](O)[C@H]2O)=C1
- H2O (WATER; mnx:WATER), H2O, charge 0, SMILES [H]O[H]

The same reaction in each source database:
- BiGG: Acetyl-CoA + Flavin adenine dinucleotide reduced + H+ + Nicotinamide adenine dinucleotide - reduced + Palmitoyl-CoA (n-C16:0CoA) = Coenzyme A + Flavin adenine dinucleotide oxidized + H2O H2O + Nicotinamide adenine dinucleotide + Stearoyl-CoA (n-C18:0CoA)
- VMH: Water + Nicotinamide adenine dinucleotide + Coenzyme A + Flavin adenine dinucleotide oxidized + Stearoyl-CoA (n-C18:0CoA) => h + Nicotinamide adenine dinucleotide - reduced + Acetyl-CoA + Flavin adenine dinucleotide reduced + Palmitoyl-CoA (n-C16:0CoA)

Names: Beta oxidation of long chain fatty acid

Source identifiers: BiGG FAOXC180, VMH FAOXC180
MetaNetX MNXR99313
